Organism: Thermomicrobium roseum (strain ATCC 27502 / DSM 5159 / P-2)

Sub-pathway: carbamoyl phosphate from bicarbonate
Step 1 of 1: Carbamoyl phosphate synthase large chain, gene carB (trd_0212), UniProt B9KXM5, EC 6.3.4.16, 6.3.5.5
  hydrogencarbonate + L-glutamine + 2 ATP + H2O = carbamoyl phosphate + L-glutamate + 2 ADP + phosphate + 2 H(+) [RHEA:18633]
  hydrogencarbonate + NH4(+) + 2 ATP = carbamoyl phosphate + 2 ADP + phosphate + 2 H(+) [RHEA:18029]
  Cofactors: Mg(2+), Mn(2+)
  Evidence for the pathway: by sequence model

Pathway: L-arginine biosynthesis (amino-acid biosynthesis) in Thermomicrobium roseum (strain ATCC 27502 / DSM 5159 / P-2).
